# PLXNA2
Organism: Homo sapiens

Complexes listed under this subunit:
- PLXNA2, RND1 [PDB; PDB:3q3j]
- NRP2_PLXNA2: NRP2, PLXNA2 [CellChatDB, Cellinker]